Leucine zipper putative tumor suppressor 1 (gene LZTS1, UniProt Q9Y250, HMDBP08148, locus 8p22); also called F37/esophageal cancer-related gene-coding leucine-zipper motif, Fez1

Organism: Homo sapiens
Location: Cell membrane; Cytoplasm; Cell junction; Cell junction; synapse; synapse; Cell projection; dendritic spine; postsynaptic cell membrane; postsynaptic density
General function: Cell cycle control, cell division, chromosome partitioning
Specific function: Involved in the regulation of cell growth. May stabilize the active CDC2-cyclin B1 complex and thereby contribute to the regulation of the cell cycle and the prevention of uncontrolled cell proliferation. May act as a tumor suppressor
Domains: Fez1 (PF06818)

Associated metabolites
Cyclic AMP

Gene Ontology
Component: membrane; cell part; intracellular part; cytoplasm

References
PMID 15489334, PMID 10097140, PMID 11464283, PMID 11504921